Data on one enzyme class from the literature (BRENDA) (part 5 of 6)
Natural substrates and products in Thermus thermophilus: ATP + H2O + cellular protein[side 1] -> ADP + phosphate + cellular protein[side 2] [Kruse 2018]
Metals and ions in Thermus thermophilus: Zn2+ (zinc binding is essential for complex stability and pilus dynamics but not required for pilus biogenesis or natural transformation) [Kruse 2018]
Specific activity in Thermus thermophilus: 0.0227 µmol/min/mg (wild type enzyme, at pH 8.5, temperature not specified in the publication) [Kruse 2018]
Variants in Thermus thermophilus: E718A (catalytic site mutant which is unaffected in ATP binding) [Kruse 2018]; K654A (the Walker A motif site mutant shows about 90% less ATP binding compared to the wild type enzyme) [Kruse 2018]
Subunits in Thermus thermophilus: hexamer (6 * 100000, SDS-PAGE) [Kruse 2018]
Molecular weight in Thermus thermophilus: 615000 Da (gel filtration) [Kruse 2018]
Cloning in Thermus thermophilus: expressed in Escherichia coli BL21(DE3) cells [Kruse 2018]
Purification in Thermus thermophilus: Ni-NTA column chromatography and Superdex 200 gel filtration [Kruse 2018]
Inhibitors (-) in Burkholderia pseudomallei: ATPase inhibitor compound 939 [Gong 2015]
Function in Burkholderia pseudomallei: malfunction (loss of enzyme BsaS function either via direct genetic inactivation or treatment with the inhibitor compound 939 results in increased susceptibility of Burkholderia pseudomallei to microtubule-associated protein light chain 3-associated phagocytosis in infected RAW 264.7 cells, leading to elevated levels of intracellular killing. The bsaS deletion mutant is highly attenuated for virulence in BALB/c mice) [Gong 2015]
Variants in Burkholderia pseudomallei: generation of a bsaS deletion mutant, the bsaS deletion mutant is highly attenuated for virulence in BALB/c mice [Gong 2015]
Application in Burkholderia pseudomallei: drug development (the enzyme is a chemotherapeutic target for small-molecule ATPase inhibitors) [Gong 2015]; pharmacology (the enzyme is a chemotherapeutic target for small-molecule ATPase inhibitors) [Gong 2015]
Natural substrates and products in Salmonella sp.: ATP + H2O + cellular protein[side 1] -> ADP + phosphate + cellular protein[side 2] [Terashima 2018]
Metals and ions in Salmonella sp.: Mg2+ (required in form of Mg2+-ATP) [Terashima 2018]
Function in Salmonella sp.: physiological function (ATP hydrolysis by the enzyme alone can drive flagellar protein export without proton motive force) [Terashima 2018]
Localisation in Salmonella sp.: cytoplasm [Terashima 2018]
Variants in Salmonella sp.: E211Q (the mutant enzyme can bind Mg2-ATP to form a hexameric ring and associate with the export gate but has no ATP hydrolyzing activity) [Terashima 2018]
Subunits in Salmonella sp.: hexamer [Terashima 2018]
Purification in Salmonella sp.: Ni-NTA column chromatography and Superdex 200 gel filtration [Terashima 2018]
Natural substrates and products in Aquifex aeolicus: ATP + H2O -> ADP + phosphate [Minamino 2014]
Metals and ions in Aquifex aeolicus: Mg2+ (required) [Minamino 2014]
Function in Aquifex aeolicus: flagellar type III export apparatus structure analysis, structure-function relationship, overview. Because FliI binds to FlhAC and the C-terminal domain of FlhB (FlhBC), the FliI6-FliJ ring complex is formed on the FlhAC-FlhBC platform and is stably anchored to the platform through the interaction between FliHEN and FlhATM [Minamino 2014]; physiological function (the flagellar type III export apparatus consists of a proton-driven export gate and an ATPase complex. The export process is well regulated by dynamic, specific and cooperative interactions among export components, chaperones, and export substrates in a timely manner) [Minamino 2014]
Subunits in Aquifex aeolicus: homohexamer (fully active enzyme form, FliI forms hetero-trimers along with the FliH dimer) [Minamino 2014]
Crystal structure in Aquifex aeolicus: structure analysis [Minamino 2014]
Natural substrates and products in Archaeoglobus fulgidus: ATP + H2O => ADP + phosphate [Yamagata 2007]
Metals and ions in Archaeoglobus fulgidus: Mg2+ [Yamagata 2007]
Subunits in Archaeoglobus fulgidus: hexamer [Yamagata 2007]
Crystal structure in Archaeoglobus fulgidus: crystals of selenomethionine-substituted afGspE are grown in the presence of 10 mM AMP-PNP and 10 mM Mg2+, a resolution of 2.95 A is attained [Yamagata 2007]
Natural substrates and products in Bacteria: ATP + H2O => ADP + phosphate [Wilharm 2007, Savvides 2007]
Subunits in Bacteria: homohexamer [Savvides 2007]
Natural substrates and products in Geobacillus thermodenitrificans: ATP + H2O + cellular protein[side 1] -> ADP + phosphate + cellular protein[side 2] [Zoltner 2016]
Localisation in Geobacillus thermodenitrificans: membrane [Zoltner 2016]
Subunits in Geobacillus thermodenitrificans: hexamer (6 * 169000, recombinant full-length enzyme, SDS-PAGE) [Zoltner 2016]
Crystal structure in Geobacillus thermodenitrificans: N-terminal FHA domains (EssC-N) and a C-terminal fragment EssC-C, sitting drop vapor diffusion method, using 0.2 M magnesium formate and 20% (w/v) PEG3350 [Zoltner 2016]
Cloning in Geobacillus thermodenitrificans: expressed in Escherichia coli BL21(DE3)pLysS cells [Zoltner 2016]
Purification in Geobacillus thermodenitrificans: His-Trap column chromatography and Superdex 75 gel filtration [Zoltner 2016]
Natural substrates and products in Pectobacterium carotovorum: ATP + H2O -> ADP + phosphate (type III secretion system is required for secretion of pectinase and cellulase) [Thomas 1997]
Substrates and products in Pectobacterium carotovorum: ATP + H2O -> ADP + phosphate (type II secretion apparatus is required for secretion of pectate lyase and cellulase) [Thomas 1997]
Localisation in Pectobacterium carotovorum: cytoplasm (a number of the Out apparatus components possess domains in the cytoplasm and/or the periplasm with potential for protein-protein interactions which facilitate the secretion of periplasmic enzyme intermediates across the outer membrane to the external milieu. OutC is a cytoplasmic membrane protein with a single transmembrane domain and a large hydrophilic periplasmic domain, OutF is a cytoplasmic membrane protein with three transmembrane domains, a small periplasmic loop, a large cytoplasmic loop and an N-terminal cytoplasmic domain) [Thomas 1997]; outer membrane [Thomas 1997]; periplasm (a number of the Out apparatus components possess domains in the cytoplasm and/or the periplasm with potential for protein-protein interactions which facilitate the secretion of periplasmic enzyme intermediates across the outer membrane to the external milieu. OutC is a cytoplasmic membrane protein with a single transmembrane domain and a large hydrophilic periplasmic domain, OutF is a cytoplasmic membrane protein with three transmembrane domains, a small periplasmic loop, a large cytoplasmic loop and an N-terminal cytoplasmic domain) [Thomas 1997]
Subunits in Pectobacterium carotovorum: Out C, OutD, OutE and OutF are proteins of the Put apparatus, OutC is a cytoplasmic membrane protein with a single transmembrane domain and a large hydrophilic periplasmic domain, OutF is a cytoplasmic membrane protein with three transmembrane domains, a small periplasmic loop, a large cytoplasmic loop and an N-terminal cytoplasmic domain [Thomas 1997]
Substrates and products in Helicobacter pylori: ATP + H2O -> ADP + phosphate (a signature of the sec-dependent protein transport, by the type II and the type IV secretion, is the presence of a short, about 30 amino acids, mainly hydrophobic amino-terminal signal sequence in the exported protein. The signal sequence aids protein export and is cleaved off by a periplasmic signal peptidase when the exported protein reaches the periplasm) [Hueck 1998]
Variants in Helicobacter pylori: R113E (no ATPase activity) [Savvides 2003]; R133E (dramatic decrease in ATPase activity) [Savvides 2003]; R18A (dramatic decrease in hexameric particles, increase ATPase activity) [Savvides 2003]
Subunits in Helicobacter pylori: hexamer (nucleotide binding locks enzyme hexamer into a symmetric and compact structure, in absence of nucleotide, the N-terminal domain exhibits a collection of rigid-body conformations, crystallization data and analytical ultracentrifugation) [Savvides 2003]
Natural substrates and products in Chlamydia sp.: ATP + H2O -> ADP + phosphate [Galan 1999]
Substrates and products in Chlamydia sp.: ATP + H2O -> ADP + phosphate (type III secretion system delivers bacterial effector proteins into host cells that then modulates host cellular functions) [Galan 1999]; ATP + H2O -> ADP + phosphate [Hueck 1998]
Molecular weight in Chlamydia sp.: length of proteins in amino acids [Hueck 1998]
Natural substrates and products in Erwinia amylovora: ATP + H2O -> ADP + phosphate [Galan 1999]; ATP + H2O -> ADP + phosphate (pathogenic bacteria use protein secretion system type II and type IV to deliver microbial avirulence proteins and transfer DNA-protein complexes directly into plant cells) [Baker 1997]
Substrates and products in Erwinia amylovora: ATP + H2O -> ADP + phosphate (type III secretion system delivers bacterial effector proteins into host cells that then modulates host cellular functions) [Galan 1999]; ATP + H2O -> ADP + phosphate [Baker 1997]
Natural substrates and products in Ralstonia solanacearum: ATP + H2O -> ADP + phosphate [Galan 1999]; ATP + H2O -> ADP + phosphate (secreted proteins, their biochemical activity and interaction with host or other proteins, overview) [Hueck 1998]
Substrates and products in Ralstonia solanacearum: ATP + H2O -> ADP + phosphate (type III secretion system delivers bacterial effector proteins into host cells that then modulates host cellular functions) [Galan 1999]
Molecular weight in Ralstonia solanacearum: length of proteins in amino acids [Hueck 1998]
Natural substrates and products in Erwinia sp.: ATP + H2O -> ADP + phosphate (secretion of pectic enzymes and cellulase by the type II secretion system) [Hueck 1998]; ATP + H2O -> ADP + phosphate (secreted proteins, their biochemical activity and interaction with host or other proteins, overview) [Hueck 1998]; ATP + H2O -> ADP + phosphate (type II secretion is the primary pathway for the secretion of extracellular degradative enzymes by gram-negative bacteria) [Hueck 1998]
Substrates and products in Erwinia sp.: ATP + H2O -> ADP + phosphate (a signature of the sec-dependent protein transport, by the type II and the type IV secretion, is the presence of a short, about 30 amino acids, mainly hydrophobic amino-terminal signal sequence in the exported protein. The signal sequence aids protein export and is cleaved off by a periplasmic signal peptidase when the exported protein reaches the periplasm) [Hueck 1998]
Molecular weight in Erwinia sp.: length of proteins in amino acids [Hueck 1998]
Natural substrates and products in Proteus mirabilis: ATP + H2O => ADP + phosphate [Pearson 2007]
Variants in Proteus mirabilis: a spa47 mutant is constructed by inserting a kanamycin-resistance gene into the spa47 gene, spa47 encodes a putative ATPase, the mutant HI4320spa47omegakan displays no growth defect [Pearson 2007]
Inhibitors (-) in Yersinia pestis: identification of small molecule inhibitors with IC50 values below 0.02 mM in an in vitro ATPase assay [Swietnicki 2011]
Function in Yersinia pestis: physiological function (deletion of the catalytic domain of the yscN gene in Yersinia pestis CO92 attenuated the strain over three million-fold in the Swiss-Webster mouse model of bubonic plague) [Swietnicki 2011]
Cloning in Yersinia pestis: expression in Escherichia coli [Swietnicki 2011]
Natural substrates and products in Salmonella enterica SL1344: ATP + H2O -> ADP + phosphate [Kato 2015, Yoshida 2014]; enzyme SsaN binds to Salmonella pathogenicity island 2 (SPI-2) specific chaperones, including SsaE, SseA, SscA, and SscB that facilitate translocator/effector secretion, SsaN dissociates a chaperone-effector complex, SsaE and SseB, in an ATP-dependent manner. Effector release is dependent on a conserved arginine residue at position 192 of SsaN, and this is essential for its enzymatic activity [Yoshida 2014]
Substrates and products in Salmonella enterica SL1344: ATP + H2O -> ADP + phosphate (malachite green reagent assay for activity determination) [Yoshida 2014]
Substrates and products in Staphylococcus aureus: ATP + H2O + WXG100 protein[side 1] -> ADP + phosphate + WXG100 protein[side 2] [Aly 2017]
Localisation in Staphylococcus aureus: membrane [Aly 2017]
Natural substrates and products in Caulobacter vibrioides: ATP + H2O -> ADP + phosphate [Stephens 1997]
Substrates and products in Caulobacter vibrioides: ATP + H2O -> ADP + phosphate (type II protein secretion system exports flagellar subunits across the cytoplasmic membrane) [Stephens 1997]
Subunits in Caulobacter vibrioides: fliI encodes a 50000 Da polypeptide ATPase, fliJ encodes a 16000 Da hydrophobic protein of unknown function [Stephens 1997]
Natural substrates and products in Pseudomonas aeruginosa PAK: ATP + H2O -> ADP + phosphate [Chiang 2008]; PilB and PilT are bipolar proteins belonging to the secretion NTPase superfamily, and power pilus extension and retraction, respectively, while the unipolar PilT paralogue PilU supports pilus retraction in an unknown manner. In all three proteins, the third acidic residue in the Asp Box and the second His of the His Box are crucial for function, mutation of these residues causes loss of PilT ATPase activity in vitro [Chiang 2008]
Substrates and products in Pseudomonas aeruginosa PAK: ATP + H2O -> ADP + phosphate (the enzyme shows requirement for three invariant acidic residues in the Walker Asp Box motif, and for two invariant His residues in the His Box motif, structure-function analysis and modelling, overview. The Walker A motif is involved in ATP binding, while the Walker B motif is involved in the hydrolysis of ATP) [Chiang 2008]
Natural substrates and products in Shigella flexneri 2457T: ATP + H2O + cellular protein[side 1] -> ADP + phosphate + cellular protein[side 2] [Case 2018b, Burgess 2016a, Burgess 2016b]
Substrates and products in Shigella flexneri 2457T: MxiN interacts with and differentially regulates the activity of the enzyme in vivo [Case 2018b]
Natural substrates and products in Bordetella bronchiseptica / Pantoea stewartii subsp. stewartii / Rhizobium sp. / Shigella sp. / Xanthomonas sp.: ATP + H2O -> ADP + phosphate [Galan 1999]
Substrates and products in Bordetella bronchiseptica / Pantoea stewartii subsp. stewartii / Rhizobium sp. / Shigella sp. / Xanthomonas sp.: ATP + H2O -> ADP + phosphate (type III secretion system delivers bacterial effector proteins into host cells that then modulates host cellular functions) [Galan 1999]
Natural substrates and products in Pantoea agglomerans: ATP + H2O -> ADP + phosphate [Galan 1999]
Substrates and products in Pantoea agglomerans: ATP + H2O -> ADP + phosphate (type III secretion system delivers bacterial effector proteins into host cells that then modulates host cellular functions) [Galan 1999]
Substrates and products in Xanthomonas oryzae: ATP + H2O transport of AvrXa7; products: ADP + phosphate [Yang 2000]
Organism in Xanthomonas oryzae: pv. oryzae [Yang 2000]
Natural substrates and products in Yersinia enterolytica: ATP + H2O -> ADP + phosphate (pathogenic bacteria use protein secretion system type II and type IV to deliver microbial avirulence proteins and transfer DNA-protein complexes directly into plant cells) [Baker 1997]
Substrates and products in Yersinia enterolytica: ATP + H2O -> ADP + phosphate [Baker 1997, Hueck 1998]
Natural substrates and products in Salmonella enterica subsp. enterica serovar Typhimurium SJW1103: ATP + H2O -> ADP + phosphate (FliI, the ATPase involved in bacterial flagellar protein export, forms a complex with its regulator FliH in the cytoplasm and hexamerizes upon docking to the export gate composed of integral membrane proteins) [Okabe 2009]
Substrates and products in Salmonella enterica subsp. enterica serovar Typhimurium SJW1103: ATP + H2O -> ADP + phosphate [Okabe 2009]
Natural substrates and products in Myxococcus xanthus DK 1622: ATP + H2O -> ADP + phosphate (PilB and PilT of the type IV pili, T4P, system in Myxococcus xanthus have ATPase activity acting at distinct steps in the T4P extension/retraction cycle in vivo) [Jakovljevic 2008]
Substrates and products in Myxococcus xanthus DK 1622: ATP + H2O -> ADP + phosphate (PilB and PilT of the type IV pili, T4P, system in Myxococcus xanthus have ATPase activity in vitro) [Jakovljevic 2008]
Natural substrates and products in Chlamydia pneumoniae CWL-029 / ATCC VR1310: ATP + H2O -> ADP + phosphate (the type III secretion system is dependent on ATPase activity, which catalyzes the unfolding of proteins and the secretion of effector proteins through the injectisome. CdsN, Cpn0707, is the T3S ATPase. CdsN interacts with CdsD, CdsL, CdsQ, and CopN, four putative structural components of the T3S system, CdsN also interacts with an unannotated protein, Cpn0706, a putative CdsN chaperone, overview) [Stone 2008]
Substrates and products in Chlamydia pneumoniae CWL-029 / ATCC VR1310: ATP + H2O -> ADP + phosphate [Stone 2008]
Function in Agrobacterium tumefaciens: evolution (VirB11 belongs to the superfamily of traffic ATPases, which includes members of the type II secretion system and the type IV pilus and archaeal flagellar assembly apparatus) [Ripoll-Rozada 2013]
Natural substrates and products in Xanthomonas campestris 85-10: ATP + H2O -> ADP + phosphate [Lorenz 2012]; enzyme ATPase HrcN interacts with its regulator HrcL and substrate acceptor site HrcQ [Lorenz 2012]
Natural substrates and products in Yersinia pseudotuberculosis IP31758: ATP + H2O -> ADP + phosphate [Prevost 2018]
Substrates and products in Yersinia pseudotuberculosis IP31758: phosphate detection by malachite green assay [Prevost 2018]
Natural substrates and products in Vibrio cholerae serotype O1 ATCC 39315 / Vibrio cholerae serotype O1 El Tor Inaba N16961: ATP + H2O -> ADP + phosphate [Rule 2016b]
Substrates and products in Vibrio cholerae serotype O1 ATCC 39315 / Vibrio cholerae serotype O1 El Tor Inaba N16961: basic assay developemnt for quantitatively measuring the in vitro activity of purified ATPases for functional characterization by detecting free phosphate through biding of malachite green molybdate, in vitro activity of the T2S ATPase EpsE can be stimulated by copurification of EpsE with the cytoplasmic domain of EpsL (EpsE-cytoEpsL) and addition of the acidic phospholipid cardiolipin. The assay consists of only one phosphate release measurement step, is highly sensitive, and can typically be performed within a few hours [Rule 2016b]
Natural substrates and products in Salmonella enterica subsp. enterica serovar Typhimurium SJW2941: ATP + H2O -> ADP + phosphate (type III protein-secretion system delivers bacterial proteins into host cells that mediate this bacterium´s ability to enter nonpathogenic cells) [Kubori 1998]
Substrates and products in Bordetella pertussis: ATP + H2O -> ADP + phosphate (a signature of the sec-dependent protein transport, by the type II and the type IV secretion, is the presence of a short, about 30 amino acids, mainly hydrophobic amino-terminal signal sequence in the exported protein. The signal sequence aids protein export and is cleaved off by a periplasmic signal peptidase when the exported protein reaches the periplasm) [Hueck 1998]
Substrates and products in Klebsiella oxytoca: ATP + H2O -> ADP + phosphate [Hueck 1998]
Subunits in Xanthomonas axonopodis: analysis of protein-protein interactions of type III secretion system, ATPase HrcN has a hexameric ring structure [Alegria 2004]
Natural substrates and products in Chlamydia trachomatis 434/Bu: ATP + H2O -> ADP + phosphate [Barta 2015]
Natural substrates and products in Geobacillus thermodenitrificans NG80-2: ATP + H2O + cellular protein[side 1] -> ADP + phosphate + cellular protein[side 2] [Zoltner 2016]

Enzyme: EC 7.4.2.8: protein-secreting ATPase.
Protein in Thermus thermophilus: studied in [Kruse 2018]
Names used in Thermus thermophilus: PilF [Kruse 2018]
Protein in Burkholderia pseudomallei: bsaS (Q63K25) (gene bsaS) [Gong 2015]
Names used in Burkholderia pseudomallei: BsaS [Gong 2015]; cf. EC 3.6.3.14 [Gong 2015]; TTSS ATPase [Gong 2015]; type III secretion system cluster 3 ATPase [Gong 2015]
Protein in Salmonella sp.: studied in [Terashima 2018]
Names used in Salmonella sp.: FliI [Terashima 2018]; T3SS-specific ATPase [Terashima 2018]
Protein in Aquifex aeolicus: fliI (O67531) [Minamino 2014]
Names used in Aquifex aeolicus: FliI [Minamino 2014]; cf. EC 3.6.3.14 [Minamino 2014]
Protein in Archaeoglobus fulgidus: studied in [Yamagata 2007]
Names used in Archaeoglobus fulgidus: afGspE [Yamagata 2007]; GspE [Yamagata 2007]; protein-secreting ATPase [Yamagata 2007]
Protein in Bacteria: studied in [Wilharm 2007, Savvides 2007]
Names used in Bacteria: protein-secreting ATPase [Wilharm 2007]; T3SS ATPase [Wilharm 2007]; type III secretion system ATPase [Wilharm 2007]; PilT [Savvides 2007]; type IV pilus retraction motor [Savvides 2007]
Protein in Geobacillus thermodenitrificans: eccC (A4IKE7) [Zoltner 2016]
Names used in Geobacillus thermodenitrificans: EssC (the extreme C-terminal ATPase domain of protein EssC is essential for its activity as a key part of the type VII secretion system, whereas D2 and FHA domains are required for the production of a stable and functional protein) [Zoltner 2016]
Protein in Pectobacterium carotovorum: subsp. carotovora, type II secretion apparatus [Thomas 1997]
Protein in Helicobacter pylori: type IV secretion system [Hueck 1998]; studied in [Savvides 2003]
Protein in Chlamydia sp.: type III secretion system [Galan 1999]; studied in [Hueck 1998]
Protein in Erwinia amylovora: type III secretion system [Galan 1999]; studied in [Baker 1997]
Protein in Ralstonia solanacearum: type III secretion system [Galan 1999]; studied in [Hueck 1998]
Protein in Erwinia sp.: type III secretion system; type II secretion system [Hueck 1998]
Protein in Proteus mirabilis: studied in [Pearson 2007]
Names used in Proteus mirabilis: TTSS ATPase [Pearson 2007]; type III secretion system ATPase [Pearson 2007]
Protein in Yersinia pestis: type III secretion system YscN ATPase [Swietnicki 2011]
Names used in Yersinia pestis: YscN [Swietnicki 2011]
Protein in Salmonella enterica SL1344: A0A0H3NGZ8 (serovar Typhimurium, gene invC) [Kato 2015]; A0A0H3NB84 (serovar Typhimurium, gene ssaN) [Yoshida 2014]
Protein in Staphylococcus aureus: studied in [Aly 2017]
Names used in Staphylococcus aureus: EssC [Aly 2017]; SpoIIIE-FtsK-like ATPase [Aly 2017]
Protein in Caulobacter vibrioides: studied in [Stephens 1997]
Protein in Pseudomonas aeruginosa PAK: genes pilB, pilT and pilU [Chiang 2008]
Protein in Shigella flexneri 2457T: studied in [Case 2018b, Burgess 2016b]; sctN (P0A1C1) (serotype 2a) [Burgess 2016a]
Protein in Bordetella bronchiseptica / Pantoea stewartii subsp. stewartii / Rhizobium sp. / Shigella sp. / Xanthomonas sp.: type III secretion system [Galan 1999]
Protein in Pantoea agglomerans: type III secretion system; pv. gysophila [Galan 1999]
Protein in Xanthomonas oryzae: studied in [Yang 2000]
Protein in Yersinia enterolytica: studied in [Baker 1997, Hueck 1998]
Protein in Salmonella enterica subsp. enterica serovar Typhimurium SJW1103: studied in [Okabe 2009]
Protein in Myxococcus xanthus DK 1622: studied in [Jakovljevic 2008]
Protein in Chlamydia pneumoniae CWL-029 / ATCC VR1310: studied in [Stone 2008]
Protein in Agrobacterium tumefaciens: virB11 (P07169) [Ripoll-Rozada 2013]
Names used in Agrobacterium tumefaciens: VirB11 [Ripoll-Rozada 2013]
Protein in Xanthomonas campestris 85-10: pv. vesicatoria [Lorenz 2012]
Protein in Yersinia pseudotuberculosis IP31758: A0A0U1QTI9 (serotype O:1b) [Prevost 2018]
Protein in Vibrio cholerae serotype O1 ATCC 39315 / Vibrio cholerae serotype O1 El Tor Inaba N16961: epsE (P37093) [Rule 2016b]
Protein in Salmonella enterica subsp. enterica serovar Typhimurium SJW2941: studied in [Kubori 1998]
Protein in Bordetella pertussis: type IV secretion system [Hueck 1998]
Protein in Klebsiella oxytoca: type II secretion system [Hueck 1998]
Protein in Xanthomonas axonopodis: Pathovar citri [Alegria 2004]
Protein in Chlamydia trachomatis 434/Bu: A0A0H3MJU0 (serovar L2; A0A0H3MJU0: serovar L2) [Barta 2015]
Protein in Geobacillus thermodenitrificans NG80-2: eccC (A4IKE7) [Zoltner 2016]

References:
[Galan 1999] Galan, J.E.; Collmer, A. Type III secretion machines: bacterial devices for protein delivery into host cells (1999), Science, 284, 1322-1328.
[Stephens 1997] Stephens, C.; Mohr, C.; Boyd, C.; Maddock, J.; Gober, J.; Shapiro, L. Identification of the fliI and fliJ components of the Caulobacter flagellar type III protein secretion system (1997), J. Bacteriol., 179, 5355-5365.
[Kubori 1998] Kubori, T.; Matsushima, Y.; Nakamura, D.; Uralil, J.; Lara-Tejero, M.; Sukhan, A.; Galan, J.E.; Aizawa, S.I. Supramolecular structure of the Salmonella typhimurium type III protein secretion system (1998), Science, 280, 602-605.
[Yang 2000] Yang, B.; Zhu, W.; Johnson, L.B.; White, F.F. The virulence factor AvrXa7 of Xanthomonas oryzae pv. oryzae is a type III secretion pathway dependent nuclear-localized double-stranded DNA-binding protein (2000), Proc. Natl. Acad. Sci. USA, 97, 9807-9812.
[Thomas 1997] Thomas, J.D.; Roeeves, P.J.; Salmond, G.P.C. The general secretion pathway of Erwinia carotovora subsp. carotovora: analysis of the membrane topology of outC and OutF (1997), Microbiology, 143, 713-720.
[Baker 1997] Baker, B.; Zambryski, P.; Staskawicz, B.; Dinesh-Kumar, S.P. Signaling in plant-microbe interactions (1997), Science, 276, 726-733.
[Hueck 1998] Hueck, C.J. Type III protein secretion system in bacterial pathogens of animals and plants (1998), Microbiol. Mol. Biol. Rev., 62, 379-433.
[Savvides 2003] Savvides, S.N.; Yeo, H.J.; Beck, M.R.; Blaesing, F.; Lurz, R.; Lanka, E.; Buhrdorf, R.; Fischer, W.; Haas, R.; Waksman, G. VirB11 ATPases are dynamic hexameric assemblies: new insights into bacterial type IV secretion (2003), EMBO J., 22, 1969-1980.
[Alegria 2004] Alegria, M.C.; Docena, C.; Khater, L.; Ramos, C.H.; da Silva, A.C.; Farah, C.S. New protein-protein interactions identified for the regulatory and structural components and substrates of the type III Secretion system of the phytopathogen Xanthomonas axonopodis Pathovar citri (2004), J. Bacteriol., 186, 6186-6197.
[Yamagata 2007] Yamagata, A.; Tainer, J.A. Hexameric structures of the archaeal secretion ATPase GspE and implications for a universal secretion mechanism (2007), EMBO J., 26, 878-890.
[Wilharm 2007] Wilharm, G.; Dittmann, S.; Schmid, A.; Heesemann, J. On the role of specific chaperones, the specific ATPase, and the proton motive force in type III secretion (2007), Int. J. Med. Microbiol., 297, 27-36.
[Pearson 2007] Pearson, M.M.; Mobley, H.L. The type III secretion system of Proteus mirabilis HI4320 does not contribute to virulence in the mouse model of ascending urinary tract infection (2007), J. Med. Microbiol., 56, 1277-1283.
[Chiang 2008] Chiang, P.; Sampaleanu, L.M.; Ayers, M.; Pahuta, M.; Howell, P.L.; Burrows, L.L. Functional role of conserved residues in the characteristic secretion NTPase motifs of the Pseudomonas aeruginosa type IV pilus motor proteins PilB, PilT and PilU (2008), Microbiology, 154, 114-126.
[Savvides 2007] Savvides, S.N. Secretion Superfamily ATPases Swing Big (2007), Structure, 15, 255-257.
[Okabe 2009] Okabe, M.; Minamino, T.; Imada, K.; Namba, K.; Kihara, M. Role of the N-terminal domain of FliI ATPase in bacterial flagellar protein export (2009), FEBS Lett., 583, 743-748.
[Jakovljevic 2008] Jakovljevic, V.; Leonardy, S.; Hoppert, M.; Sogaard-Andersen, L. PilB and PilT are ATPases acting antagonistically in type IV pilus function in Myxococcus xanthus (2008), J. Bacteriol., 190, 2411-2421.
[Stone 2008] Stone, C.B.; Johnson, D.L.; Bulir, D.C.; Gilchrist, J.D.; Mahony, J.B. Characterization of the putative type III secretion ATPase CdsN (Cpn0707) of Chlamydophila pneumoniae (2008), J. Bacteriol., 190, 6580-6588.
[Swietnicki 2011] Swietnicki, W.; Carmany, D.; Retford, M.; Guelta, M.; Dorsey, R.; Bozue, J.; Lee, M.; Olson, M. Identification of small-molecule inhibitors of Yersinia pestis type III secretion system YscN ATPase (2011), PLoS ONE, 6, e19716.
[Minamino 2014] Minamino, T. Protein export through the bacterial flagellar type III export pathway (2014), Biochim. Biophys. Acta, 1843, 1642-1648.
[Gong 2015] Gong, L.; Lai, S.C.; Treerat, P.; Prescott, M.; Adler, B.; Boyce, J.D.; Devenish, R.J. Burkholderia pseudomallei type III secretion system cluster 3 ATPase BsaS, a chemotherapeutic target for small-molecule ATPase inhibitors (2015), Infect. Immun., 83, 1276-1285.
[Ripoll-Rozada 2013] Ripoll-Rozada, J.; Zunzunegui, S.; de la Cruz, F.; Arechaga, I.; Cabezon, E. Functional interactions of VirB11 traffic ATPases with VirB4 and VirD4 molecular motors in type IV secretion systems (2013), J. Bacteriol., 195, 4195-4201.
[Kato 2015] Kato, J.; Lefebre, M.; Galan, J.E. Structural features reminiscent of ATP-driven protein translocases are essential for the function of a type III secretion-associated ATPase (2015), J. Bacteriol., 197, 3007-3014.
[Lorenz 2012] Lorenz, C.; Hausner, J.; Buettner, D. HrcQ provides a docking site for early and late type III secretion substrates from Xanthomonas (2012), PLoS ONE, 7, e51063.
[Yoshida 2014] Yoshida, Y.; Miki, T.; Ono, S.; Haneda, T.; Ito, M.; Okada, N. Functional characterization of the type III secretion ATPase SsaN encoded by Salmonella pathogenicity island 2 (2014), PLoS ONE, 9, e94347.
[Barta 2015] Barta, M.L.; Battaile, K.P.; Lovell, S.; Hefty, P.S. Hypothetical protein CT398 (CdsZ) interacts with sigma(54) (RpoN)-holoenzyme and the type III secretion export apparatus in Chlamydia trachomatis (2015), Protein Sci., 24, 1617-1632.
[Zoltner 2016] Zoltner, M.; Ng, W.M.; Money, J.J.; Fyfe, P.K.; Kneuper, H.; Palmer, T.; Hunter, W.N. EssC domain structures inform on the elusive translocation channel in the type VII secretion system (2016), Biochem. J., 473, 1941-1952 .
[Case 2018b] Case, H.B.; Dickenson, N.E. MxiN differentially regulates monomeric and oligomeric species of the Shigella type three secretion system ATPase Spa47 (2018), Biochemistry, 57, 2266-2277 .
[Kruse 2018] Kruse, K.; Salzer, R.; Joos, F.; Averhoff, B. Functional dissection of the three N-terminal general secretory pathway domains and the Walker motifs of the traffic ATPase PilF from Thermus thermophilus (2018), Extremophiles, 22, 461-471 .
[Aly 2017] Aly, K.A.; Anderson, M.; Ohr, R.J.; Missiakas, D. Isolation of a membrane protein complex for type VII secretion in Staphylococcus aureus (2017), J. Bacteriol., 199, e00482-17.
[Burgess 2016a] Burgess, J.L.; Burgess, R.A.; Morales, Y.; Bouvang, J.M.; Johnson, S.J.; Dickenson, N.E. Structural and biochemical characterization of Spa47 provides mechanistic insight into type III secretion system ATPase activation and Shigella virulence regulation (2016), J. Biol. Chem., 291, 25837-25852 .
[Terashima 2018] Terashima, H.; Kawamoto, A.; Tatsumi, C.; Namba, K.; Minamino, T.; Imada, K. In vitro reconstitution of functional type III protein export and insights into flagellar assembly (2018), mBio, 9, e00988-18 .
[Burgess 2016b] Burgess, J.L.; Jones, H.B.; Kumar, P.; Toth, R.T.; Middaugh, C.R.; Antony, E.; Dickenson, N.E. Spa47 is an oligomerization-activated type three secretion system (T3SS) ATPase from Shigella flexneri (2016), Protein Sci., 25, 1037-1048 .
[Prevost 2018] Prevost, M.S.; Waksman, G. X-ray crystal structures of the type IVb secretion system DotB ATPases (2018), Protein Sci., 27, 1464-1475 .
[Rule 2016b] Rule, C.S.; Patrick, M.; Sandkvist, M. Measuring in vitro ATPase activity for enzymatic characterization (2016), J. Vis. Exp., 114, e54305 .